Kinetic measurements of one enzymatic reaction
Rattus norvegicus: glucuronosyltransferase (EC 2.4.1.17).
  - forward direction; recombinant; pH 7.4, 37 °C; Vmax 7.767e-08 ± 1.333e-08 mol s^-1 g^-1, Km(Diethylstilbestrol) 0.000146 M
Rattus norvegicus: glucuronosyltransferase (EC 2.4.1.17), Ugt2b1 (P09875). Source: Glucuronidation of the environmental oestrogen bisphenol A by an isoform of UDP-glucuronosyltransferase, UGT2B1, in the rat liver (PMID 10333482).
  - forward direction; tissue liver; pH 7.4, 37 °C; Vmax 1.25e-06 ± 9.667e-08 mol s^-1 g^-1, Km(Diethylstilbestrol) 7.7e-05 M

Reaction: UDPglucuronate + Diethylstilbestrol <-> UDP + Diethylstilbestrol glucuronide (SABIO-RK)
MetaNetX Reaction: MNXR132326